MNXR196540: D-ribose ketol-isomerase

Reaction: alpha-D-ribulose = aldehydo-D-ribose
Mass and charge balanced.
Compounds:
- alpha-D-ribulose (MNXM1371691; chebi:28552), C5H10O5, charge 0, SMILES OC[C@]1(O)OC[C@@H](O)[C@H]1O
- aldehydo-D-ribose (MNXM732918; chebi:47014), C5H10O5, charge 0, SMILES O=C[C@H](O)[C@H](O)[C@H](O)CO
EC numbers: 5.3.1.20 (ribose isomerase)

The same reaction in each source database:
- ModelSEED rxn20785 (D-ribose ketol-isomerase; D-ribose aldose-ketose-isomerase; D-ribose isomerase; RIBOSE-ISOMERASE-RXN.c; ribose isomerase): RIBOSE = D-Ribulose
